Text mining of the figure suggests these Homo sapiens genes: HNRNPA1, FASTK, EGFR
Text mining of the figure suggests these Mus musculus genes: Hnrnpa1, Fastk, Egfr

Caption: Both internal and external signals can influence alternative splicing through post-transcriptional modification of specific splicing regulators as illustrated, which may modulate both protein–protein and protein–RNA interactions to produce a network response to affect many regulated splicing events. In terms of signal transduction pathways, the SR protein system seems to have a dedicated pathway through SR protein kinases (SRPKs) and CDC-like kinases (CLKs) in the cytoplasm and the nucleus, respectively. These kinases are responsible for controlling the phosphorylation state of SR proteins to modulate their activities in splicing. Various phosphatases may be also involved to antagonize the activity of these splicing kinases. EGFR, epidermal growth factor receptor; FASTK, Fas-activated serine/threonine kinase; GSK3, glycogen synthase kinase 3; hnRNP A1, heterogeneous nuclear ribonucleoprotein A1; IGFR, insulin-like growth factor receptor; MAPK, mitogen-activated protein kinase; p38 is a MAPK involved in the DNA damage response; Pol II, RNA polymerase II; PSF, PTB (polypyrimidine-tract binding protein)-associated splicing factor; RBP, RNA-binding protein; TCR, T cell receptor; TIA 1, nucleolysin TIA 1 isoform p40; TNFL6, tumour necrosis factor ligand superfamily member 6 (also known as FasL).
Paper: Context-dependent control of alternative splicing by RNA-binding proteins. Xiang-Dong Fu, et al. Nat Rev Genet. ;15(10):689-701. PMC4440546, F5
Pathway figure: Context-dependent control of alternative splicing by RNA-binding proteins
